A lipid-related gene of Arabidopsis thaliana (LIPID MAPS Proteome Database).

GO function: lipase activity (IEA)
GO process: lipid metabolic process (IEA)
Domains: Lipase, GDSL; Lipase, GDSL, active site

Together, these records describe AT1G20135, GDSL-like lipase/acylhydrolase-like protein (Arabidopsis thaliana).